CCT6 (SGD:S000002596)
GO-CAM causal activity model. Organism: Saccharomyces cerevisiae S288C.

Annotated activities:
- CCT6 acts in protein folding [direct assay: PMID 16762366]
Other statements:
- CCT6 (contributes to ATP-dependent protein folding chaperone (part of protein folding; input ACT1)) [direct assay: PMID 16762366]
- CCT6 (part of chaperonin-containing T-complex) [direct assay: PMID 16762366]